Reaction: H2O + Met1-linked Ubiquitin dimer <-> Ubiquitin (SABIO-RK)

Pyrococcus furiosus: desampylase (EC 3.4.19.15), PF1070 (Q8U1Y4). Source: Structural Insight into Ubiquitin-Like Protein Recognition and Oligomeric States of JAMM/MPN+ Proteases (PMID 28479062).
  Met1-linked Ubiquitin dimer + H2O => Ubiquitin; cofactor Zn2+; rate law Michaelis-Menten; recombinant; 70 °C; concentration(Met1-linked Ubiquitin dimer) 4.4e-05 to 0.00013 M, concentration(unknown compound) 2.5e-05 M, Km(Met1-linked Ubiquitin dimer) 0.000155 ± 4.4e-05 M, kcat 2.667e-05 ± 5e-06 s^-1
  Met1-linked Ubiquitin dimer + H2O => Ubiquitin; cofactor Zn2+
  H2O + Met1-linked Ubiquitin dimer => Ubiquitin; cofactor Zn2+